MNXR178907: TRANS-RXNAVI-26524.ce.brachyexp.CPD0-1051_CPD0-1051

Reaction: PMF (MNXM01) [side 1] + octyl alpha-D-galactopyranoside (MNXM521805) [side 1] = PMF (MNXM01) [side 2] + octyl alpha-D-galactopyranoside (MNXM521805) [side 2]
Mass and charge balanced. Transport between compartments.

The same reaction in each source database:
- ModelSEED rxn29621 (TRANS-RXNAVI-26524.ce.brachyexp.CPD0-1051_CPD0-1051): H+ [outside] + Galp-alpha-octyl [outside] = H+ [inside] + Galp-alpha-octyl [inside]
